ST3GAL1
Type: protein
Organism: Homo sapiens
Identifier: Q11201
Protein name: CMP-N-acetylneuraminate-beta-galactosamide-alpha-2,3-sialyltransferase 1

Curated causal relations that act on it:
1. MYC (Myc proto-oncogene protein) increases the expression of ST3GAL1 by transcriptional regulation (indirect).
  Evidence (PMID 22547830; Homo sapiens): We provide evidence that ST3GAL1/3/4 and FUT3 are transcriptionally up-regulated by c-Myc with probable involvement of Ser62 phosphorylation, and that FUT2 is transcriptionally down-regulated through the attenuation of CDX2.